tyrosine-protein phosphatase non-receptor type 3
KEGG ortholog K18027
Symbol: PTPN3, PTPH1
EC: 3.1.3.48

## Functional classification
- KEGG Orthology (KO) > Brite Hierarchies > Protein families: metabolism > Protein phosphatases and associated proteins
- Enzymes > 3. Hydrolases > 3.1  Acting on ester bonds > 3.1.3  Phosphoric-monoester hydrolases > 3.1.3.48  protein-tyrosine-phosphatase
- Protein phosphatases and associated proteins > Protein tyrosine phosphatases (PTPs) > Class I PTPs (Classical) > Non-receptor PTPs

## Genes in model organisms
- Homo sapiens (human): PTPN3
- Mus musculus (house mouse): Ptpn3
- Rattus norvegicus (rat): Ptpn3
- Danio rerio (zebrafish): ptpn3

## Cross-references
- GO: 0004725

## References
- Hou S et al. p38gamma Mitogen-activated protein kinase signals through phosphorylating its phosphatase PTPH1 in regulating ras protein oncogenesis and stress response. J Biol Chem 287:27895-905 (2012) PMID:22730326
